Kulyashov2020 - Genome-Scale Metabolic Model for Geobacillus icigianus (BioModels BIOMD0000001091): Carotenoid biosynthesis
Organism: Geobacillus icigianus
2 reactions and 1 gene.
The model assigns no subsystems; reactions are grouped by the KEGG pathway of their KEGG reaction, so a group may be only a fragment of its pathway.

- Violaxanthin <-> Neoxanthin in the cytosol. violaxanthin-neoxanthin isomerase (epoxide-opening) (EC 5.3.99.9), encoded by KFX32623.1.
- 9'-cis-Neoxanthin <-> 9-cis-Violaxanthin in the cytosol. violaxanthin-neoxanthin isomerase (epoxide-opening) (EC 5.3.99.9), encoded by KFX32623.1.